MNXR169537: methylthioalkylmalate synthase

Reaction: an omega-(methylsulfanyl)-2-oxoalkanoate (MNXM1088831) + acetyl-CoA (MNXM1104266) + H2O (WATER) = a 2-(omega-methylsulfanyl)alkylmalate (MNXM1088832) + CoA (MNXM727276)
Not balanced or not checked.
Compounds:
- an omega-(methylsulfanyl)-2-oxoalkanoate (MNXM1088831; rheaP:12823)
- acetyl-CoA (MNXM1104266; chebi:57288), C23H34N7O17P3S, charge -4, SMILES CC(=O)SCCNC(=O)CCNC(=O)[C@H](O)C(C)(C)COP(=O)([O-])OP(=O)([O-])OC[C@H]1O[C@@H](N2C=NC3=C2N=CN=C3N)[C@H](O)[C@@H]1OP(=O)([O-])[O-]
- H2O (WATER; mnx:WATER), H2O, charge 0, SMILES [H]O[H]
- a 2-(omega-methylsulfanyl)alkylmalate (MNXM1088832; rheaP:12824)
- CoA (MNXM727276; chebi:57287), C21H32N7O16P3S, charge -4, SMILES CC(C)(COP(=O)([O-])OP(=O)([O-])OC[C@H]1O[C@@H](N2C=NC3=C2N=CN=C3N)[C@H](O)[C@@H]1OP(=O)([O-])[O-])[C@@H](O)C(=O)NCCC(=O)NCCS
EC numbers: 2.3.3.17 (methylthioalkylmalate synthase)

The same reaction in each source database:
- Rhea 50624: an omega-(methylsulfanyl)-2-oxoalkanoate + acetyl-CoA + H2O = a 2-(omega-methylsulfanyl)alkylmalate + CoA + H(+)
